Rps18: innate immunity interactions
Curated in InnateDB. Organism: Mus musculus.

Eed interacts with Rps18 (physical association). coimmunoprecipitation, stem cell, embryo, PMID 24457600; affinity chromatography technology, PMID 24457600